MNXR179238: Murein peptide amidase A

Reaction: ala-L-glu-D + meso-2,6-diaminopimelate = L-Ala-?-D-Glu-diaminopimelate + H2O
Not balanced or not checked.
Compounds:
- ala-L-glu-D (MNXM491145; seedM:cpd29709)
- meso-2,6-diaminopimelate (MNXM529; chebi:57791), C7H14N2O4, charge 0, SMILES [NH3+][C@H](CCC[C@H]([NH3+])C(=O)[O-])C(=O)[O-]
- L-Ala-?-D-Glu-diaminopimelate (MNXM527707; seedM:cpd29710)
- H2O (WATER; mnx:WATER), H2O, charge 0, SMILES [H]O[H]

The same reaction in each source database:
- ModelSEED rxn30494 (Murein peptide amidase A; MURPEPA): H2O + L-Ala-?-D-Glu-diaminopimelate = meso-2,6-Diaminopimelate + ala-L-glu-D
